Icos: innate immunity interactions
Curated in InnateDB. Organism: Mus musculus.

- Icos physically associates with Pik3r2 in the presence of Lck (physical association; Lck as stimulator). 3 hybrid method, PMID 17014982